Pathway figure: Comparison of NAD+biosynthetic pathways between yeast/invertebrates and mammals
Paper: It takes two to tango: NAD+ and sirtuins in aging/longevity control. Shin-ichiro Imai, et al. NPJ Aging Mech Dis. 2016;2:16017. PMC5514996, F1
Text mining of the figure suggests these Homo sapiens genes: NMRK1, CLCF1, SLC17A1, NMNAT1, SLC25A33, NNMT, NT5E, NAMPT

Caption: Comparison of NAD+biosynthetic pathways between yeast/invertebrates and mammals. Left panel: NAD+biosynthetic pathways in the budding yeast Saccharomyces cerevisiae and invertebrates. The pathways from NIC, NA, and NR and the de novo pathway from tryptophan are shown. Right panel: NAD+biosynthetic pathways in mammals. In mammals, NIC is a predominant NAD+ precursor. NA, NR, and tryptophan can also be utilized to synthesize NAD+. The de novo pathway and the NAD+biosynthetic pathway from NA are evolutionarily conserved, whereas the NAD+biosynthetic pathway from NIC is mediated by NAMPT. In this figure, only sirtuins are shown among multiple NAD+-consuming enzymes that break NAD+ into nicotinamide and ADP-ribose. Mammals have two NR kinases (Nrk1 and 2) and ecto-5′-nucleotidase CD73 to produce NMN and NR, respectively. NA, nicotinic acid; NAD+, nicotinamide adenine dinucleotide; NAMPT, nicotinamide phosphoribosyltransferase; NIC, nicotinamide; NR, nicotinamide riboside; Nrk1, nicotinamide ribose kinase 1; Npt1, nicotinic acid phosphoribosyltransferase; Nma1, 2, nicotinic acid mononucleotide adenylyltransferase 1, 2; Nnt1, nicotinamide-N-methyltransferase; Npt, nicotinic acid phosphoribosyltransferase; NMNAT, NMN adenylyltransferase; NNMT, nicotinamide-N-methyltransferase; NaMN, nicotinic acid mononucleotide; NMN, nicotinamide mononucleotide; Pho5, 8, phosphatase 5, 8; Pnp1, purine nucleoside phosphorylase; Pnc1, nicotinamidase; Qpt, quinolinic acid phosphoribosyltransferase; Qns1, NAD synthetase; Qpt1, quinolinic acid phosphoribosyltransfease; Urh1, uridine hydrolase.
